EC 2.1.1.347: (+)-O-methylkolavelool synthase (BRENDA)
Reaction: S-adenosyl-L-methionine + (+)-kolavelool = S-adenosyl-L-homocysteine + (+)-O-methylkolavelool
Class: Transferases > Transferring one-carbon groups > Methyltransferases
Synonyms: Haur_2147, METTL16

Nakano, C.; Oshima, M.; Kurashima, N.; Hoshino, T. Identification of a new diterpene biosynthetic gene cluster that produces O-methylkolavelool in Herpetosiphon aurantiacus (2015), ChemBioChem, 16, 772-781 .
Organisms: Herpetosiphon aurantiacus, Herpetosiphon aurantiacus ATCC 23779
Protein: Haur_2147 (A9AWD7) [Herpetosiphon aurantiacus, Herpetosiphon aurantiacus ATCC 23779]
Natural substrates and products: S-adenosyl-L-methionine + (+)-kolavelool -> S-adenosyl-L-homocysteine + (+)-O-methylkolavelool [Herpetosiphon aurantiacus, Herpetosiphon aurantiacus ATCC 23779]
Cloning: expressed in Escherichia coli BL21(DE3) cells [Herpetosiphon aurantiacus]
Purification: Ni-NTA affinity column chromatography [Herpetosiphon aurantiacus]
Names used: Haur_2147 (locus name) [Herpetosiphon aurantiacus]